Membrane trafficking regulation of primary cilium assembly in intracellular pathway
Recent advances in understanding assembly of the primary cilium membrane. Saurabh Shakya, et al. Fac Rev. 2021;10:16. PMC7946393, F1

Membrane trafficking regulation of ciliogenesis stages illustrated in two dimensions (2D) (top) and three dimensions (3D) (bottom). Ciliogenic factors linked to membrane trafficking are shown for ciliogenesis stages associated with (1) mitogen signaling regulation of preciliary vesicle (PCV) trafficking to the mother centriole (MC), (2) docking of PCVs to the MC mediated by subdistal appendage (SDA) and distal appendage (DA) proteins (inset), (3) assembly of the ciliary vesicle (CV) from PCVs and associations with the ubiquitin degradation of the MC cap, and (4) coordination of ciliary sheath membrane growth and transition zone (TZ) and axoneme assembly. The developing intracellular cilium can emerge from the cell surface via the formation of an extracellular membrane channel (EMC) which develops from the ciliary membrane to plasma membrane (gray line). Pink membranes show the developing ciliary membrane and ciliary pocket, and + and – curvature indicates membrane surface shape. IFT, intraflagellar transport; MT, microtubule.

Possible Homo sapiens genes, matched automatically to the figure's text: LPA, ARL13B, RAB35, RAB34, EHD1, EHD3, PACSIN2, PACSIN1, SNAP29, RAB23, INTU, CEP164, CEP128, KIFC1, TTBK2, CEP290, AHI1, TMEM67, DZIP1, IFT172, IFT20, CEP97
